Pathway figure: TCR‐dependent versus independent mechanisms of T cell activation
Paper: T Cell Involvement in Neuroinflammation After Traumatic Brain Injury: Implications for Therapeutic Intervention. Mitchell D. Kilgore, et al. CNS Neurosci Ther. 2025 Aug;31(8). PMC12378500, F1

Caption: TCR‐dependent versus independent mechanisms of T cell activation. T cells are classically activated via TCR‐dependent mechanisms (left). Protein antigen is processed by MHC‐expressing antigen presenting cells and subsequently presented extracellularly on either MHC‐I or MHC‐II. The interaction of antigen‐loaded MHC‐I or II with the TCR‐CD3 complex on the surface of T cells and the co‐stimulatory signals CD8 or CD4, respectively, induces intracellular signaling cascades that ultimately promote cellular activation. T cells may also be activated in a TCR‐independent manner (right). Ligand cytokines and DAMPs released by other cells into the intracellular space bind to cytokine receptors or TLRs, respectively. This induces intracellular signaling to promote T cell activation distinct from the pathway initiated by the TCR complex. DAMPs, damage‐associated molecular patterns; MHC, major histocompatibility complex; TCR, T cell receptor; TLR, toll‐like receptor
